Dtx2 (MGI:MGI:1921448)
Organism: Mus musculus
Type: Gene Ontology causal activity model

Annotated activities:
- Dtx2 acts causally upstream of or within Notch signaling pathway [author statement supported by traceable reference: PMID 11226752]
- Dtx2 has protein binding; input Notch1 [physical interaction: PMID 11226752]
- Dtx2 has protein binding; input Dtx3 [physical interaction: PMID 11226752]
Other statements:
- Dtx2 (located in nucleus) [sequence similarity: PMID 11564735]